Curated chemical-gene interactions, Comparative Toxicogenomics Database
Organism: Mus musculus

Effects on cell and tissue processes:
- the compound inhibits the reaction [Ethanol results in decreased cellular metabolic process], in Hepatocytes, Cell Line, Transformed (PMID 39862944)
- the compound inhibits the reaction [Ethanol results in increased detection of oxidative stress], in Hepatocytes, Cell Line, Transformed (PMID 39862944)

Compound: theaflavine gallate (MeSH C088983)
